A pathway curated in 843 organisms.

Members:
- GTP-dependent dephospho-CoA kinase (EC 2.7.1.237), 61 proteins: 3'-dephospho-CoA + GTP = GDP + CoA + H(+)
- 3-methyl-2-oxobutanoate hydroxymethyltransferase (EC 2.1.2.11), 30 proteins: (6R)-5,10-methylene-5,6,7,8-tetrahydrofolate + 3-methyl-2-oxobutanoate + H2O = 2-dehydropantoate + (6S)-5,6,7,8-tetrahydrofolate
- Probable L-tyrosine/L-aspartate decarboxylase (EC 4.1.1.11, 4.1.1.25), 20 proteins: L-tyrosine + H(+) = tyramine + CO2; L-aspartate + H(+) = beta-alanine + CO2
- Phosphopantetheine adenylyltransferase (EC 2.7.7.3), 13 proteins: (R)-4'-phosphopantetheine + ATP + H(+) = 3'-dephospho-CoA + diphosphate
- Probable L-aspartate decarboxylase (EC 4.1.1.11), 8 proteins: L-aspartate + H(+) = beta-alanine + CO2
- 2-dehydropantoate 2-reductase (EC 1.1.1.169), 6 proteins: (R)-pantoate + NAD(+) = 2-dehydropantoate + NADH + H(+); (R)-pantoate + NADP(+) = 2-dehydropantoate + NADPH + H(+)
- 4-phosphopantoate--beta-alanine ligase (EC 6.3.2.36), 5 proteins: (R)-4-phosphopantoate + beta-alanine + ATP = (R)-4'-phosphopantothenate + AMP + diphosphate + H(+)
- Pantoate kinase (EC 2.7.1.169), 3 proteins: (R)-pantoate + ATP = (R)-4-phosphopantoate + ADP + H(+)
- Coenzyme A biosynthesis bifunctional protein CoaBC (EC 4.1.1.36, 6.3.2.5), 2 proteins: N-[(R)-4-phosphopantothenoyl]-L-cysteine + H(+) = (R)-4'-phosphopantetheine + CO2; (R)-4'-phosphopantothenate + L-cysteine + CTP = N-[(R)-4-phosphopantothenoyl]-L-cysteine + CMP + diphosphate + H(+)
- Bifunctional phosphopantetheine adenylyltransferase/NTP phosphatase (EC 2.7.7.3, 3.6.1.73), 2 proteins: (R)-4'-phosphopantetheine + ATP + H(+) = 3'-dephospho-CoA + diphosphate; XTP + H2O = XDP + phosphate + H(+); ITP + H2O = IDP + phosphate + H(+)
- L-tyrosine/L-aspartate decarboxylase (EC 4.1.1.11, 4.1.1.25), 1 protein: L-tyrosine + H(+) = tyramine + CO2; L-aspartate + H(+) = beta-alanine + CO2
- L-aspartate decarboxylase (EC 4.1.1.11), 1 protein: L-aspartate + H(+) = beta-alanine + CO2
- L-aspartate/L-glutamate decarboxylase (EC 4.1.1.11, 4.1.1.15), 1 protein: L-aspartate + H(+) = beta-alanine + CO2; L-glutamate + H(+) = 4-aminobutanoate + CO2; L-cysteate + H(+) = taurine + CO2; 3-sulfino-L-alanine + H(+) = hypotaurine + CO2

Sub-pathway: CoA from (R)-pantothenate
Step 1 of 5:
- Type III pantothenate kinase (EC 2.7.1.33), 357 proteins: (R)-pantothenate + ATP = (R)-4'-phosphopantothenate + ADP + H(+)
- Pantothenate kinase (EC 2.7.1.33), 236 proteins: (R)-pantothenate + ATP = (R)-4'-phosphopantothenate + ADP + H(+)
- Type II pantothenate kinase (EC 2.7.1.33), 22 proteins: (R)-pantothenate + ATP = (R)-4'-phosphopantothenate + ADP + H(+)
- Type III pantothenate kinase 1 (EC 2.7.1.33), 5 proteins: (R)-pantothenate + ATP = (R)-4'-phosphopantothenate + ADP + H(+)
- Type III pantothenate kinase 2 (EC 2.7.1.33), 5 proteins: (R)-pantothenate + ATP = (R)-4'-phosphopantothenate + ADP + H(+)
- Pantothenate kinase 1 (EC 2.7.1.33), 4 proteins: (R)-pantothenate + ATP = (R)-4'-phosphopantothenate + ADP + H(+)
- Bifunctional enzyme BirA/CoaX (EC 6.3.4.15, 2.7.1.33), 3 proteins: biotin + L-lysyl-[protein] + ATP = N(6)-biotinyl-L-lysyl-[protein] + AMP + diphosphate + H(+); (R)-pantothenate + ATP = (R)-4'-phosphopantothenate + ADP + H(+)
- Pantothenate kinase 3 (EC 2.7.1.33), 3 proteins: (R)-pantothenate + ATP = (R)-4'-phosphopantothenate + ADP + H(+)
- Pantothenate kinase 2, mitochondrial (EC 2.7.1.33), 2 proteins: (R)-pantothenate + ATP = (R)-4'-phosphopantothenate + ADP + H(+)
- Pantothenate kinase 2 (EC 2.7.1.33, 3.1.3.-), 2 proteins: (R)-pantothenate + ATP = (R)-4'-phosphopantothenate + ADP + H(+); (R)-4'-phosphopantothenate + H2O = (R)-pantothenate + phosphate; (R)-4'-phosphopantetheine + H2O = (R)-pantetheine + phosphate; (R)-4'-phosphopantetheine sulfonate + H2O = (R)-pantetheine sulfonate + phosphate
- Pantothenate kinase CAB1 (EC 2.7.1.33), 1 protein: (R)-pantothenate + ATP = (R)-4'-phosphopantothenate + ADP + H(+)
Step 2 of 5:
- Coenzyme A biosynthesis bifunctional protein CoaBC (EC 4.1.1.36, 6.3.2.5), 15 proteins: N-[(R)-4-phosphopantothenoyl]-L-cysteine + H(+) = (R)-4'-phosphopantetheine + CO2; (R)-4'-phosphopantothenate + L-cysteine + CTP = N-[(R)-4-phosphopantothenoyl]-L-cysteine + CMP + diphosphate + H(+)
- Phosphopantothenate--cysteine ligase (EC 6.3.2.51), 2 proteins: (R)-4'-phosphopantothenate + L-cysteine + ATP = N-[(R)-4-phosphopantothenoyl]-L-cysteine + AMP + diphosphate + H(+); (R)-4'-phosphopantothenate + L-cysteine + CTP = N-[(R)-4-phosphopantothenoyl]-L-cysteine + CMP + diphosphate + H(+)
- Phosphopantothenate--cysteine ligase 2 (EC 6.3.2.5), 2 proteins: (R)-4'-phosphopantothenate + L-cysteine + CTP = N-[(R)-4-phosphopantothenoyl]-L-cysteine + CMP + diphosphate + H(+)
- Phosphopantothenate--cysteine ligase CAB2 (EC 6.3.2.5), 1 protein: (R)-4'-phosphopantothenate + L-cysteine + CTP = N-[(R)-4-phosphopantothenoyl]-L-cysteine + CMP + diphosphate + H(+)
- Phosphopantothenate--cysteine ligase 1 (EC 6.3.2.5), 1 protein: (R)-4'-phosphopantothenate + L-cysteine + CTP = N-[(R)-4-phosphopantothenoyl]-L-cysteine + CMP + diphosphate + H(+)
- Phosphopantothenate--cysteine ligase 1 (EC 6.3.2.51), 1 protein: (R)-4'-phosphopantothenate + L-cysteine + ATP = N-[(R)-4-phosphopantothenoyl]-L-cysteine + AMP + diphosphate + H(+)
Step 3 of 5:
- Coenzyme A biosynthesis bifunctional protein CoaBC (EC 4.1.1.36, 6.3.2.5), 15 proteins: N-[(R)-4-phosphopantothenoyl]-L-cysteine + H(+) = (R)-4'-phosphopantetheine + CO2; (R)-4'-phosphopantothenate + L-cysteine + CTP = N-[(R)-4-phosphopantothenoyl]-L-cysteine + CMP + diphosphate + H(+)
- Phosphopantothenoylcysteine decarboxylase (EC 4.1.1.36), 4 proteins: N-[(R)-4-phosphopantothenoyl]-L-cysteine + H(+) = (R)-4'-phosphopantetheine + CO2
- Probable phosphopantothenoylcysteine decarboxylase (EC 4.1.1.36), 2 proteins: N-[(R)-4-phosphopantothenoyl]-L-cysteine + H(+) = (R)-4'-phosphopantetheine + CO2
- Putative phosphopantothenoylcysteine decarboxylase (EC 4.1.1.36), 1 protein: N-[(R)-4-phosphopantothenoyl]-L-cysteine + H(+) = (R)-4'-phosphopantetheine + CO2
- Phosphopantothenoylcysteine decarboxylase HAL3a (EC 4.1.1.36), 1 protein: N-[(R)-4-phosphopantothenoyl]-L-cysteine + H(+) = (R)-4'-phosphopantetheine + CO2
- Phosphopantothenoylcysteine decarboxylase HAL3b (EC 4.1.1.36), 1 protein: N-[(R)-4-phosphopantothenoyl]-L-cysteine + H(+) = (R)-4'-phosphopantetheine + CO2
- Phosphopantothenoylcysteine decarboxylase HAL3 (EC 4.1.1.36), 1 protein: N-[(R)-4-phosphopantothenoyl]-L-cysteine + H(+) = (R)-4'-phosphopantetheine + CO2
Step 4 of 5:
- Phosphopantetheine adenylyltransferase (EC 2.7.7.3), 660 proteins: (R)-4'-phosphopantetheine + ATP + H(+) = 3'-dephospho-CoA + diphosphate
- Bifunctional coenzyme A synthase (EC 2.7.7.3, 2.7.1.24), 3 proteins: (R)-4'-phosphopantetheine + ATP + H(+) = 3'-dephospho-CoA + diphosphate; 3'-dephospho-CoA + ATP = ADP + CoA + H(+)
- Phosphopantetheine adenylyltransferase 2 (EC 2.7.7.3), 1 protein: (R)-4'-phosphopantetheine + ATP + H(+) = 3'-dephospho-CoA + diphosphate
- Phosphopantetheine adenylyltransferase 1 (EC 2.7.7.3), 1 protein: (R)-4'-phosphopantetheine + ATP + H(+) = 3'-dephospho-CoA + diphosphate
Step 5 of 5:
- Dephospho-CoA kinase (EC 2.7.1.24), 267 proteins: 3'-dephospho-CoA + ATP = ADP + CoA + H(+)
- Bifunctional coenzyme A synthase (EC 2.7.7.3, 2.7.1.24), 3 proteins: (R)-4'-phosphopantetheine + ATP + H(+) = 3'-dephospho-CoA + diphosphate; 3'-dephospho-CoA + ATP = ADP + CoA + H(+)
- Dephospho-CoA kinase CAB5 (EC 2.7.1.24), 1 protein: 3'-dephospho-CoA + ATP = ADP + CoA + H(+)

Pathway: coenzyme A biosynthesis (cofactor biosynthesis).
